UBE2D2 (ubiquitin conjugating enzyme E2 D2)
Homo sapiens, CollecTRI2

Regulator class: candidate transcription cofactor
Content: signed links from curated resources and from text mining of abstracts (ExTRI2); counts in brackets are statements of an increase or a decrease

Activated targets (2):
- BAX (BCL2 associated X, apoptosis regulator): ExTRI2; PMID 26912277
- BBC3 (BCL2 binding component 3): ExTRI2; PMID 26912277

Repressed targets (1):
- KDR (kinase insert domain receptor): ExTRI2; PMID 37226882

Targets with no sign in the literature, given a positive sign by the database's default rules (8):
- EGFR (epidermal growth factor receptor): ExTRI2; PMID 31120930
- ESR1 (estrogen receptor 1): ExTRI2; PMID 32756532
- GCM1 (GCM transcription factor 1): ExTRI2; PMID 18703417
- OCLN (occludin): ExTRI2; PMID 15605377
- RNF213 (ring finger protein 213): ExTRI2; PMID 35135845
- SQSTM1 (sequestosome 1): ExTRI2; PMID 28614034
- TP53 (tumor protein p53): ExTRI2; PMID 31929179
- UBE3C (ubiquitin protein ligase E3C): ExTRI2; PMID 28425671
